Organism: Homo sapiens
Modification: phosphorylation

Substrates and sites (the sources may list a subunit or partner of the modifying enzyme):
CFTR: Ser660 [KEA; PMID 1377674, 92316961]; Ser700 [KEA; PMID 1377674, 92316961]; Ser737 [KEA; PMID 1377674, 92316961]; Ser768 [KEA; PMID 1377674, 92316961]; Ser795 [KEA; PMID 1377674, 92316961]; Ser813 [KEA; PMID 1377674, 92316961]
CTH: Ser377 [PhosphoSite, SIGNOR; PMID 25900831]
EGFR: Thr430 [SIGNOR; PMID 35226996]; Thr693 [PhosphoSite]
ERBB2: Thr686 [PhosphoSite]
FOXO1: Ser152 [RLIMS-P, SIGNOR; PMID 22393355]; Ser319 [REACH, RLIMS-P, SIGNOR; PMID 22393355]
GRIA1: Ser863 [REACH, RLIMS-P, SIGNOR, Sparser; PMID 18031684, 18728399, 22426393, 23103773, 23545413, 29084181, 30052626, 30280668, 32024149]
HCN2: Ser668 [SIGNOR; PMID 21347269]
HSPB1: Ser78 [SIGNOR; PMID 19593530]; Ser82 [SIGNOR; PMID 19593530]; Thr143 [SIGNOR; PMID 19593530]
LASP1: Ser61 [HPRD, KEA, PhosphoSite; PMID 12571245]; Ser146 [HPRD, KEA, PhosphoSite, SIGNOR, phosphoELM; PMID 12571245, 17287340, 18077418, 18088087, 18212344, 18669648, 20068231, 20166139, 12432067]
MET: Ser985 [PhosphoSite]
NOS3: Thr495 [PhosphoSite, phosphoELM]; Ser633 [HPRD, PhosphoSite, phosphoELM]; Ser1177 [HPRD, PhosphoSite, phosphoELM]
PDGFRB: Ser254 [SIGNOR; PMID 35066967]; Ser712 [PhosphoSite, SIGNOR; PMID 29935031]
PLCB3: Ser26 [HPRD, KEA, SIGNOR, phosphoELM; PMID 11278298]; Ser1105 [HPRD, KEA, PhosphoSite, SIGNOR, phosphoELM; PMID 11278298, 19651622, 10893237, 15302935, 9660757]
[this protein]: Ser92 [KEA; PMID 12764134]; Thr109 [KEA; PMID 12764134]; Ser110 [KEA; PMID 12764134]; Ser114 [KEA; PMID 12764134]; Ser117 [KEA; PMID 12764134]; Ser126 [KEA; PMID 12764134]; Ser445 [KEA; PMID 12764134]
PTPN6: Ser553 [PhosphoSite, SIGNOR; PMID 21177494]; Ser556 [PhosphoSite, SIGNOR; PMID 21177494]; Ser557 [PhosphoSite, SIGNOR; PMID 21177494]
PTS: Ser19 [HPRD, KEA, PhosphoSite, Reactome, SIGNOR, phosphoELM; PMID 10531334, 20068231, 20166139, 7493990]
VASP: Ser157 [KEA; PMID 10851246, 10922374, 12576312, 14679200, 7925440, 8182057, 94237860, 9685341]; Ser239 [KEA; PMID 10851246, 10922374, 12576312, 14679200, 8182057, 94237860]; Thr278 [KEA; PMID 8182057, 94237860]

Enzyme: PRKG2
Protein name: cGMP-dependent protein kinase 2